Pathway figure: Divergent regulatory pathways in moderate erythropoiesis and excessive erythrocytosis
Paper: Life destiny of erythrocyte in high altitude erythrocytosis: mechanisms underlying the progression from physiological (moderate) to pathological (excessive) high-altitude erythrocytosis. Xiaoying Zhou, et al. Front Genet. 2025;16(NA). PMC12000012, F3
Automatic matches of the figure's words to Homo sapiens gene names (unchecked): EPO, EPOR, FAS, CSNK2B

Caption: Divergent regulatory pathways in moderate erythropoiesis and excessive erythrocytosis. The regulation of erythropoiesis under hypoxia involves a tightly balanced molecular network that diverges dramatically between physiological adaptation and pathological erythrocytosis in CMS. Central to this dichotomy is the HIF signaling axis, which interfaces with chromatin remodeling, noncoding RNA networks, and hormone signaling to control erythroid proliferation and apoptosis. 1) Hypoxic Sensing and Transcriptional Activation. Under physiological hypoxia, HIF-α stabilization initiates a controlled erythropoietic response through two counterbalanced mechanisms: HIF-α recruits SENP1 to deSUMOylate and stabilize GATA1; 2) Homeostatic restraint: Concurrently, ARID1B modulates chromatin accessibility at the GATA1 locus to limit transcriptional hyperactivity, and estrogen signaling suppresses ALAS2 via ERα-mediated repression. 3) Epigenetic-Noncoding RNA Crosstalk. The long noncoding RNA HIKER (LINC02228) serves as a pivotal rheostat: In physiological states, baseline HIKER expression supports CSNK2B-mediated GATA1 phosphorylation, facilitating normal erythroid maturation while maintaining sensitivity to ARID1B-mediated chromatin repression. In CMS, hypoxia-driven HIKER overexpression hyperactivates CSNK2B, rendering GATA1 resistant to ARID1B suppression. This epigenetic bypass results in sustained ALAS2 upregulation and heme overproduction. 4) Apoptosis-Proliferation Coupling. Late-stage erythroblast-derived FasL enforces population control through paracrine apoptosis of early progenitors: Physiologically, ARID1B-maintained p53 expression, creating negative feedback proportional to erythroblast density. In CMS, ARID1B deficiency reduces p53 and upregulates Bcl-xL, collectively blunting FasL-mediated apoptosis. This dual defect permits uncontrolled expansion of FasL-resistant progenitors. 5) Sexual dimorphism in CMS susceptibility emerges from hormone-pathway interactions: Estrogen reinforces physiological restraint by suppressing SENP1-HIF-α crosstalk. Testosterone exacerbates CMS by potentiating both AR-mediated proliferation, while inhibiting estrogen receptor signaling
